Protoheme biosynthesis in Alcanivorax borkumensis (strain ATCC 700651 / DSM 11573 / NCIMB 13689 / SK2)

Class: Porphyrin-containing compound metabolism

Sub-pathway: protoheme from protoporphyrin-IX
Step 1 of 1: Ferrochelatase, gene hemH (ABO_0294), UniProt Q0VSV6, EC 4.98.1.1
  heme b + 2 H(+) = protoporphyrin IX + Fe(2+) [RHEA:22584]
  Location: Cytoplasm
  Function: Catalyzes the ferrous insertion into protoporphyrin IX.
  Evidence for the pathway: by sequence model
